EC 1.1.1.50: 3alpha-hydroxysteroid 3-dehydrogenase (Si-specific) (BRENDA) (part 9 of 9)

KM (mM):
- 0.0029 5alpha-dihydrotestosterone pH 7.0, 25°C, recombinant enzyme; Homo sapiens [Jin 2006]
- 0.0031 3alpha-androstanediol pH 7.0, 25°C, recombinant enzyme; Homo sapiens [Jin 2006]
- transient single and multiple turnover kinetics, stopped flow kinetics, isotope kinetics, ligand binding analysis, kinetics with deuterium-substituted cofactor and binary complex of enzyme and cofactor, overview; Homo sapiens [Jin 2006]

kcat (1/s):
- 0.008 3alpha-androstanediol pH 7.0, 25°C, recombinant enzyme; Homo sapiens [Jin 2006]
- 0.033 5alpha-dihydrotestosterone pH 7.0, 25°C, recombinant enzyme; Homo sapiens [Jin 2006]

pH Optimum:
- 7 assay at; Homo sapiens [Jin 2006]

References:
[Jin 2006] Jin, Y.; Penning, T.M. Multiple steps determine the overall rate of the reduction of 5alpha-dihydrotestosterone catalyzed by human type 3 3alpha-hydroxysteroid dehydrogenase: implications for the elimination of androgens (2006), Biochemistry, 45, 13054-13063.